dicerandrols biosynthetic gene cluster (FunBGCs FBGC00029)

Organism: Diaporthe longicolla TWH P74
Core enzymes: NR-PKS

Genes, in cluster order
- dcr1 (310 aa, +): short-chain dehydrogenase/reductase Dcr1
- dcr2 (521 aa, -): cytochrome P450 monooxygenase Dcr2
- dcr3 (152 aa, -): isomerase Dcr3
- dcr4 (570 aa, +): FAD-dependent monooxygenase Dcr4
- dcr5 (328 aa, -): short-chain dehydrogenase/reductase Dcr5
- dcr6 (265 aa, +): short-chain dehydrogenase/reductase Dcr6
- dcr7 (453 aa, -): dioxygenase Dcr7
- dcr8 (757 aa, -): AMP-binding protein Dcr8
- dcr9 (149 aa, -): isomerase Dcr9
- dcr10 (186 aa, -): decarboxylase Dcr10
- dcr11 (174 aa, +): anthrone oxygenase Dcr11
- dcr12 (323 aa, -): metallo-beta-lactamase-like thioesterase Dcr11
- dcr13 (1831 aa, +): polyketide synthase Dcr13
- dcr14 (161 aa, -): dehydratase Dcr14
- dcr15 (265 aa, +): short-chain dehydrogenase/reductase Dcr15
- dcr16 (488 aa, +): acetyltransferase Dcr16
- dcr17 (531 aa, +): transcriptional coactivator Dcr17
- dcr18 (577 aa, +): transcription factor Dcr18
- dcr19 (593 aa, -): major facilitator superfamily transporter Dcr19
- dcr20 (770 aa, +): transcription factor Dcr20

References: PMID 34180120, doi:10.1002/anie.202107884